Fructose-like phosphotransferase enzyme IIB component 2 (frwB, b3950, UniProt P69816); also called PTS system fructose-like EIIB component 2

Organism: Escherichia coli K-12 MG1655
EC: 2.7.1.202
Location: Cytoplasm (Potential)
General function: Involved in sugar:hydrogen symporter activity
Specific function: The phosphoenolpyruvate-dependent sugar phosphotransferase system (sugar PTS), a major carbohydrate active -transport system, catalyzes the phosphorylation of incoming sugar substrates concomitantly with their translocation across the cell membrane

Pathways:
Amino sugar and nucleotide sugar metabolism (ec00520); Ascorbate and aldarate metabolism (ec00053); Fructose and mannose metabolism (ec00051); Galactose metabolism (ec00052); Glycolysis / Gluconeogenesis (ec00010); Metabolic pathways (eco01100); Microbial metabolism in diverse environments (ec01120); Pentose phosphate pathway (ec00030); Starch and sucrose metabolism (ec00500)

Reactions:
Protein EIIB N(pi)-phospho-L-histidine/cysteine + Sucrose => protein EIIB + sugar phosphate (PMID 22102590)
Protein N(pi)-phospho-L-histidine + Sugar <=> Protein histidine + Sugar phosphate (R03076)

Metabolites:
Sucrose

Gene Ontology:
Component: cell part; membrane
Function: carbohydrate transmembrane transporter activity; cation transmembrane transporter activity; cation:sugar symporter activity; ion transmembrane transporter activity; protein-N(PI)-phosphohistidine-sugar phosphotransferase activity; solute:cation symporter activity; substrate-specific transmembrane transporter activity; sugar:hydrogen symporter activity; transmembrane transporter activity; transporter activity
Process: carbohydrate transport; establishment of localization; phosphoenolpyruvate-dependent sugar phosphotransferase system; transport

References:
PMID 8265357, PMID 9278503, PMID 16738553, PMID 7773398